Dok-R plays a pivotal role in angiopoietin-1-dependent cell migration through recruitment and activation of Pak
Dok-R plays a pivotal role in angiopoietin-1-dependent cell migration through recruitment and activation of Pak. Zubin Master, et al. EMBO J. 2001 Nov 1;20(21):5919-5928. PMC125712, F8

Fig. 8. Ang1-mediated migration. A schematic representation of the signaling pathways mediated through Ang1/Tek signaling that promote cell migration. Ang1 regulates two pathways that mediated cell motility, the first being through activation of the PI3-kinase pathway and the second involving the phosphotyrosine-dependent recruitment of Dok-R, Nck and activation of Pak at the cell membrane. PI3-kinase comprises a p85 regulatory subunit, which binds the p110 catalytic subunit. Wort (wortmannin)/LY (LY294002) are pharmacological inhibitors of PI3-kinase.

Automatic matches of the figure's words to Homo sapiens gene names (unchecked): ANGPT1, TM7SF2, TEK, PIK3R1, PIK3R2, ARHGEF7, CBFA2T2, PPP1R13B, PPP1R12C, CUX1, SART3, NCK1, PAK1, PAK2, PAK3, PAK4, PAK5, PAK6, RASA1, RGS6
